protein kinase C beta (Protein kinase C beta type, PRKCB, UniProt P05771)

Organism: Homo sapiens
Cofactors: 3 Calcium
EC: 2.7.11.13

Regulation
1,2-Diacyl-sn-glycerol activates (+) protein kinase C beta
Calcium activates (+) protein kinase C beta
protein kinase C beta activates (+) Nuclear factor NF-kappa-B p105 subunit
PIP2(16:0/20:3(8Z,11Z,14Z)) activates (+) [Protein kinase C alpha type:protein kinase C beta]

Function
Calcium-activated and phospholipid-dependent serine/threonine-protein kinase involved in various processes such as regulation of the B-cell receptor (BCR) signalosome, apoptosis and transcription regulation. Plays a key role in B-cell activation and function by regulating BCR-induced NF-kappa-B activation and B-cell suvival. Required for recruitment and activation of the IKK kinase to lipid rafts and mediates phosphorylation of CARD11/CARMA1 at 'Ser-559', 'Ser-644' and 'Ser- 652', leading to activate the NF-kappa-B signaling. Involved in apoptosis following oxidative damage:in case of oxidative conditions, specifically phosphorylates 'Ser-36' of isoform p66Shc of SHC1, leading to mitochondrial accumulation of p66Shc, where p66Shc acts as a reactive oxygen species producer. Acts as a coactivator of androgen receptor (ANDR)-dependent transcription, by being recruited to ANDR target genes and specifically mediating phosphorylation of 'Thr-6' of histone H3 (H3T6ph), a specific tag for epigenetic transcriptional activation that prevents demethylation of histone H3 'Lys-4' (H3K4me) by LSD1/KDM1A. Also involved in triglyceride homeostasis. Serves as the receptor for phorbol esters, a class of tumor promoters